MNXR138643: Manninotriose galactohydrolase

Reaction: melibiose + D-Galactose (MNXM1364488) = Manninotriose (MNXM738828) + H2O (WATER)
Not balanced or not checked.
EC numbers: 3.2.1.22 (alpha-galactosidase)

The same reaction in each source database:
- BiGG MTGH (Manninotriose galactohydrolase): D-Galactose + Melibiose C12H22O11 = H2O H2O + Manninotriose
